Illustration of molecular pathway for significantly associated single nucleotide polymorphism (SNP) loci in the metabolic syndrome genome-wide association study (GWAS)
Genome-Wide Association Study of Metabolic Syndrome in Koreans. Seok Won Jeong, et al. Genomics Inform. 2014 Dec;12(4):187-194. PMC4330253, Fig. 3

Illustration of molecular pathway for significantly associated single nucleotide polymorphism (SNP) loci in the metabolic syndrome genome-wide association study (GWAS). The molecules depicted by the significant GWAS loci (reds), functional SNPs (expression quantitative trait loci or nonsynonymous SNPs) loci (green), and the other intermediate molecules (yellow) are illustrated on the cell organelles.

Automatic matches of the figure's words to Homo sapiens gene names (unchecked): CCL20, BCL10, APOE, CARD10, INCENP, CENPE, AURKB, MGMT, ZWINT, ZW10, MIS12, CENPH
